# MRGPRD
Type: protein
Organism: Homo sapiens
Identifier: Q8TDS7
Protein name: Mas-related G protein-coupled receptor member D

Targets:
1. MRGPRD down-regulates Fibrosis (phenotype) (indirect). PMID 23446738
2. MRGPRD down-regulates Inflammation (phenotype) (indirect). PMID 30918468
3. MRGPRD up-regulates the activity of GNA13 by binding. PMID 33886554
4. MRGPRD up-regulates the activity of GNA15 by binding. PMID 33886554
5. MRGPRD up-regulates the activity of GNAI1 by binding. PMID 33886554
6. MRGPRD up-regulates the activity of GNAQ by binding. PMID 33886554